Pantothenate and CoA biosynthesis (PW002463)

Organism: Saccharomyces cerevisiae S288C
Source: YMDB

Proteins
Branched-chain-amino-acid aminotransferase, cytosolic (BAT2, YJR148W, P47176); Branched-chain-amino-acid aminotransferase, mitochondrial (BAT1, YHR208W, P38891); Ketol-acid reductoisomerase, mitochondrial (ILV5, YLR355C, P06168); Dephospho-CoA kinase CAB5 (CAB5, YDR196C, Q03941); Mitochondrial holo-[acyl-carrier-protein] synthase (PPT2, YPL148C, Q12036); Uncharacterized protein YIL083C (CAB2, YIL083C, P40506); Ectonucleotide pyrophosphatase/phosphodiesterase 1 (NPP1, YCR026C, P25353); Ectonucleotide pyrophosphatase/phosphodiesterase 2 (NPP2, YEL016C, P39997); 3-methyl-2-oxobutanoate hydroxymethyltransferase (ECM31, YBR176W, P38122); Pantothenate kinase (CAB1, YDR531W, Q04430); Acetolactate synthase catalytic subunit, mitochondrial (ILV2, YMR108W, P07342); Dihydroxy-acid dehydratase, mitochondrial (ILV3, YJR016C, P39522); 2-dehydropantoate 2-reductase (PAN5, YHR063C, P38787); Pantoate--beta-alanine ligase (PAN6, YIL145C, P40459)

Metabolites
Coenzyme A; L-Cysteine; 2-Dehydropantoic acid; Adenosine monophosphate; Uracil; Adenosine triphosphate; Tetrahydrofolic acid; L-Valine; Pyruvic acid; Beta-Alanine; (R)-Pantothenic acid; Pyrophosphate; 5,10-Methylene-THF; D-4'-Phosphopantothenate; Cytidine triphosphate; Pantetheine 4'-phosphate; Adenosine 3',5'-diphosphate; Dephospho-CoA; Alpha-Ketoisovaleric acid; (R)-Pantoic acid; 2-Acetolactate; 4-Phosphopantothenoylcysteine; Cytidine monophosphate; NADPH; NADP; 5,6,7,8-Tetrahydrofolic acid; 3'-Dephospho-CoA; (R)-4'-phosphopantothenic acid; (6R)-5,10-methylenetetrahydrofolic acid; hydron; Adenine; water; L-Aspartic acid; Carbon dioxide; ADP; (R)-Pantothenate; (R)-Pantoate; 3-methyl-2-oxobutanoate; pyruvate; 2-Dehydropantoate; Pantothenic acid; 4'-phosphopantetheine; 2'-(5-Triphosphoribosyl)-3'-dephospho-CoA; 2,3-Dihydroxyisovaleric acid

Reactions of these enzymes among the pathway's metabolites
1. Dephospho-CoA + Adenosine triphosphate => hydron + ADP + Coenzyme A; enzyme: Dephospho-CoA kinase CAB5 (CAB5)
2. Dephospho-CoA + Adenosine triphosphate => Hydrogen Ion + Adenosine diphosphate + Coenzyme A; enzyme: Dephospho-CoA kinase CAB5 (CAB5)
3. water + Coenzyme A => Adenosine 3',5'-diphosphate + Pantetheine 4'-phosphate + hydron; enzyme: Mitochondrial holo-[acyl-carrier-protein] synthase (PPT2)
4. 2,3-Dihydroxyisovaleric acid <=> Alpha-Ketoisovaleric acid + water; enzyme: Dihydroxy-acid dehydratase, mitochondrial (ILV3)
5. Alpha-Ketoisovaleric acid + water + 5,10-Methylene-THF => 2-Dehydropantoic acid + 5,6,7,8-Tetrahydrofolic acid; enzyme: 3-methyl-2-oxobutanoate hydroxymethyltransferase (ECM31)
6. 2-Dehydropantoic acid + NADPH + hydron => NADP + (R)-Pantoic acid; enzyme: Ketol-acid reductoisomerase, mitochondrial (ILV5)
7. Adenosine triphosphate + (R)-Pantoic acid + Beta-Alanine => Adenosine monophosphate + Pyrophosphate + (R)-Pantothenic acid + hydron; enzyme: Pantoate--beta-alanine ligase (PAN6)
8. Alpha-Ketoisovaleric acid + 5,10-Methylene-THF + water => Tetrahydrofolic acid + 2-Dehydropantoate; enzyme: 3-methyl-2-oxobutanoate hydroxymethyltransferase (ECM31)
9. 2-dehydropantoate + NADPH + Hydrogen Ion => NADP + (R)-pantoate; enzyme: 2-dehydropantoate 2-reductase (PAN5)
10. Beta-Alanine + (R)-Pantoate + Adenosine triphosphate => Pantothenic acid + Adenosine monophosphate + Pyrophosphate + hydron; enzyme: Pantoate--beta-alanine ligase (PAN6)
11. Pantothenic acid + Adenosine triphosphate => D-4'-Phosphopantothenate + Adenosine diphosphate + Hydrogen Ion; enzyme: Pantothenate kinase (CAB1)
12. D-4'-Phosphopantothenate + Cytidine triphosphate + L-Cysteine => Cytidine monophosphate + Pyrophosphate + hydron + 4-Phosphopantothenoylcysteine; enzyme: Uncharacterized protein YIL083C (CAB2)
13. 4-Phosphopantothenoylcysteine + hydron => Carbon dioxide + 4'-phosphopantetheine; enzyme: Uncharacterized protein YIL083C (CAB2)